Type: protein
Organism: Homo sapiens

Curated causal relations that act on it:
SHH (Sonic hedgehog protein) down-regulates [this protein] by binding.
  Evidence (PMID 15618519; Homo sapiens): Binding of sonic hedgehog (shh) to patched (ptc) relieves the latter's tonic smoothened (smo), a receptor that spans the cell membrane seven times. Ptch exists in vertebrates as two isoforms, ptch1 and ptch2, which seem to be equivalent in terms of binding the three hh isoforms.
  Evidence (PMID 9811851; Homo sapiens, skin): Binding of sonic hedgehog (shh) to patched (ptc) relieves the latter's tonic smoothened (smo), a receptor that spans the cell membrane seven times. Ptch exists in vertebrates as two isoforms, ptch1 and ptch2, which seem to be equivalent in terms of binding the three hh isoforms.
  Evidence (PMID 17419683; Homo sapiens): Binding of sonic hedgehog (shh) to patched (ptc) relieves the latter's tonic smoothened (smo), a receptor that spans the cell membrane seven times. Ptch exists in vertebrates as two isoforms, ptch1 and ptch2, which seem to be equivalent in terms of binding the three hh isoforms.
  Evidence (PMID 14556242; Homo sapiens): Two genes were newly identified to be shh responsive in neuroepithelial cell line mns-70: the metal-binding protein [this protein] ([this protein]) and the serine protease inhibitor inter-alpha-trypsine inhibitor heavy chain h3 (itih3). [this protein] appeared to be regulated by gli-independent pathways.

Regulated entity: CP
Identifier: P00450
Protein name: Ceruloplasmin